Complex: Ubiquitin E3 ligase (ASB12, TCEB1, TCEB2, CUL5, RNF7)
Species: Homo sapiens
Database: CORUM
Description: Ubiquitin E3 ligases covalently attach ubiquitin to a lysine residue on a target protein. Polyubiquitination marks proteins for degradation by the proteasome. The presence of Elongin BC was predicted by the authors but has not been shown experimentally.
Synonyms: Asb12-Elongin BC-Cul5-Rbx2 complex
Functions: protein binding; ubiquitin-dependent protein catabolic process; protein ubiquitination
Purification: cosedimentation in solution
Reference: PMID 16325183

Subunits (5):
- ASB12 (ankyrin repeat and SOCS box containing 12): Ankyrin repeat and SOCS box protein 12
- ELOC (elongin C): Elongin-C
- ELOB (elongin B): Elongin-B
- RNF7 (ring finger protein 7): RING-box protein 2
- CUL5 (cullin 5): Cullin-5
